IL18RAP: innate immunity interactions
Curated in InnateDB. Organism: Homo sapiens.

- GATA3 physically associates with the IL18RAP gene (physical association). chromatin immunoprecipitation assay, T-helper 1 cell, peripheral blood, PMID 23232398
- GATA3 physically associates with the IL18RAP gene (physical association). chromatin immunoprecipitation assay, T-helper 2 cell, peripheral blood, PMID 23232398
- TBX21 (T-bet) physically associates with the IL18RAP gene (physical association). chromatin immunoprecipitation assay, T-helper 1 cell, peripheral blood, PMID 23232398
- TICAM2 (TRAM) physically associates with IL18RAP (physical association). pull down, PMID 22685567